A tailoring enzyme of natural product biosynthesis.

Organism: Streptomyces nanchangensis
Cluster: Meilingmycin A, Meilingmycin B, Meilingmycin E, Meilingmycin D (MIBiG BGC0000093)
Cofactors: Heme, Fe

Reaction 1: hydroxylation
  COC1CC2(O)C(CO)=CC=CC(C)CC(C)=CCC3CC(CC4(CCC(C)C(C)O4)O3)OC(=O)C2C=C1C => COC1C(C)=CC2C(=O)OC3CC(CC=C(C)CC(C)C=CC=C(CO)C2(O)C1O)OC1(CCC(C)C(C)O1)C3 (Minor component)
  reaction SMARTS: [#6:1]-[#8:2]-[#6:3]1-[#6:9](-[#6:10])=[#6:8]-[#6:7]2-[#6:11](-[#8:13]-[#6:14]3-[#6:39]-[#6:31]4(-[#8:38]-[#6:36](-[#6:37])-[#6:34](-[#6:35])-[#6:33]-[#6:32]-4)-[#8:30]-[#6:16](-[#6:17]-[#6:18]=[#6:19](-[#6:21]-[#6:22](-[#6:24]=[#6:25]-[#6:26]=[#6:27](-[#6:28]-[#8:29])-[#6:5]-2(-[#8:6])-[#6:4]-1)-[#6:23])-[#6:20])-[#6:15]-3)=[#8:12]>>[#6:1]-[#8:2]-[#6:3]1-[#6:9](-[#6:10])=[#6:8]-[#6:7]2-[#6:11](-[#8:13]-[#6:14]3-[#6:39]-[#6:31]4(-[#8:38]-[#6:36](-[#6:37])-[#6:34](-[#6:35])-[#6:33]-[#6:32]-4)-[#8:30]-[#6:16](-[#6:17]-[#6:18]=[#6:19](-[#6:21]-[#6:22](-[#6:24]=[#6:25]-[#6:26]=[#6:27](-[#6:28]-[#8:29])-[#6:5]-2(-[#8:6])-[#6:4]-1-[#8])-[#6:23])-[#6:20])-[#6:15]-3)=[#8:12]
  evidence: Knock-out studies; doi:10.1128/AEM.02262-09
Reaction 2: hydroxylation
  COC1CC2(O)C(C)=CC=CC(C)CC(C)=CCC3CC(CC4(CCC(C)C(C)O4)O3)OC(=O)C2C=C1C => COC1CC2(O)C(CO)=CC=CC(C)CC(C)=CCC3CC(CC4(CCC(C)C(C)O4)O3)OC(=O)C2C=C1C (Minor component)
  reaction SMARTS: [#6:1]-[#8:2]-[#6:3]1-[#6:9](-[#6:10])=[#6:8]-[#6:7]2-[#6:11](-[#8:13]-[#6:14]3-[#6:38]-[#6:30]4(-[#8:37]-[#6:35](-[#6:36])-[#6:33](-[#6:34])-[#6:32]-[#6:31]-4)-[#8:29]-[#6:16](-[#6:17]-[#6:18]=[#6:19](-[#6:21]-[#6:22](-[#6:24]=[#6:25]-[#6:26]=[#6:27](-[#6:28])-[#6:5]-2(-[#8:6])-[#6:4]-1)-[#6:23])-[#6:20])-[#6:15]-3)=[#8:12]>>[#6:1]-[#8:2]-[#6:3]1-[#6:4]-[#6:5]2(-[#8:6])-[#6:7](-[#6:11](=[#8:12])-[#8:13]-[#6:14]3-[#6:15]-[#6:16](-[#6:17]-[#6:18]=[#6:19](-[#6:20])-[#6:21]-[#6:22](-[#6:23])-[#6:24]=[#6:25]-[#6:26]=[#6:27]-2-[#6:28]-[#8])-[#8:29]-[#6:30]2(-[#6:31]-[#6:32]-[#6:33](-[#6:34])-[#6:35](-[#6:36])-[#8:37]-2)-[#6:38]-3)-[#6:8]=[#6:9]-1-[#6:10]
  evidence: Knock-out studies; doi:10.1128/AEM.02262-09
Reaction 3: heterocyclization
  CC1=CCC2CC(CC3(CCC(C)C(C)O3)O2)OC(=O)C2C=C(C)C(O)CC2(O)C(C)=CC=CC(C)C1 => CC1=CCC2CC(CC3(CCC(C)C(C)O3)O2)OC(=O)C2C=C(C)C(O)C3OCC(=CC=CC(C)C1)C23O (Meilingmycin intermediate product)
  reaction SMARTS: [#6:1]-[#6:2]1-[#6:36](-[#6:37])-[#8:35]-[#6:5]2(-[#8:34]-[#6:9]3-[#6:10]-[#6:11]=[#6:12](-[#6:14]-[#6:15](-[#6:17]=[#6:18]-[#6:19]=[#6:20](-[#6:22]4(-[#6:30](-[#6:31](-[#8:33]-[#6:7](-[#6:8]-3)-[#6:6]-2)=[#8:32])-[#6:29]=[#6:27](-[#6:28])-[#6:25](-[#8:26])-[#6:24]-4)-[#8:23])-[#6:21])-[#6:16])-[#6:13])-[#6:4]-[#6:3]-1>>[#6:1]-[#6:2]1-[#6:36](-[#6:37])-[#8:35]-[#6:5]2(-[#8:34]-[#6:9]3-[#6:10]-[#6:11]=[#6:12](-[#6:14]-[#6:15](-[#6:17]=[#6:18]-[#6:19]=[#6:20]4-[#6:22]5(-[#8:23])-[#6:24](-[#6:25](-[#6:27](=[#6:29]-[#6:30]-5-[#6:31](-[#8:33]-[#6:7](-[#6:8]-3)-[#6:6]-2)=[#8:32])-[#6:28])-[#8:26])-[#8]-[#6:21]-4)-[#6:16])-[#6:13])-[#6:4]-[#6:3]-1
  evidence: Knock-out studies; doi:10.1128/AEM.02262-09

References: doi:10.1128/AEM.02262-09

The enzyme is MeiE, Cytochrome P450 (MITE MITE0000010; uniprot Q6YL50, genpept AAM97314.1).